Sufentanil (USAN/INN)
KEGG drug D05938

[Properties]
* Formula: C22H30N2O2S
* Exact mass: 386.2028
* Mol weight: 386.55

[Efficacy]
* Analgesic (narcotic), Opioid receptor agonist

[Targets]
* OPRM1

[Pathways of the targets]
* Neuroactive ligand-receptor interaction (hsa04080)

[Class]
* Neuropsychiatric agent
* DG02030  Anesthetics
* DG02027  General anesthetics
* DG02026  Opioid anesthetics
* DG01564  Opioid receptor agonist
* DG01563  mu-Opioid receptor agonist
* Analgesic
* DG01984  Opioid analgesics

[Classification]
* Anatomical Therapeutic Chemical (ATC) classification > N NERVOUS SYSTEM > N01 ANESTHETICS > N01A ANESTHETICS, GENERAL > N01AH Opioid anesthetics > N01AH03 Sufentanil
* Drug groups > Neuropsychiatric agent > DG02030  Anesthetics > DG02027  General anesthetics > DG02026  Opioid anesthetics > DG00793  Sufentanil
* Drug groups > Neuropsychiatric agent > DG01564  Opioid receptor agonist > DG01563  mu-Opioid receptor agonist > DG00793  Sufentanil
* Drug groups > Analgesic > DG01984  Opioid analgesics > DG00793  Sufentanil
* Target-based classification of drugs > G Protein-coupled receptors > Rhodopsin family > Opioid > OPRM1
* New drug approvals in Europe [br08329.html] > European public assessment reports (EPAR) authorised medicine
* Narcotics and psychotropics in Japan [br08308.html] > Narcotics by Cabinet Order Article 1 (163 substances)

[Comment]
* Phenylpiperidine derivative
* Same as: C08022
* ATC code: N01AH03
* Chemical structure group: DG00793
* Product (DG00793): D00845<US>

[Cross-references]
* CAS: 56030-54-7
* PubChem: 47207596
* ChEBI: 9316
* LigandBox: D05938
* NIKKAJI: J11.105H
